linalool
Ovis aries, Comparative Toxicogenomics Database, MeSH C018584

Linalool affects the activity of protein:
- LDLR (PMID 15663186)
